Organism: Homo sapiens
Source: PhosphoSitePlus regulatory sites

Modified sites with a known effect (1):
- Y41 phosphorylation: PGGRERDyIAPWERE | function: molecular association, regulation | process: cytoskeletal reorganization | protein binding: IQGAP1 (disrupted) | PMID 21640080

Protein: SMG9 (SMG9 nonsense mediated mRNA decay factor)
Protein type: RNA processing
UniProt: Q9H0W8
